# ORAI calcium release-activated calcium modulators
Organism: Homo sapiens
Source: HGNC, mainclass

Members (3):
- ORAI1, ORAI2, ORAI3